A compound

[Properties]
Formula: C7H10N2O5
Exact mass: 202.0590
Mol weight: 202.16

[Reactions]
ATP + Fumarate + L-2,3-Diaminopropanoate <=> AMP + Diphosphate + this compound (R10940, EC 6.3.2.46)
this compound + L-Glutamine + ATP + H2O <=> 3-{[(2E)-4-Amino-4-oxobut-2-enoyl]amino}-L-alanine + L-Glutamate + AMP + Diphosphate (R12352, EC 6.3.5.-)

[Pathways]
Biosynthesis of various antibiotics (map00998)
Metabolic pathways (map01100)
Biosynthesis of secondary metabolites (map01110)

[Modules]
Dapdiamides biosynthesis, L-2,3-diaminopropanoate => dapdiamide A/B/C (M00904)

This compound is N3-Fumaroyl-L-2,3-diaminopropanoate.
KEGG compound C20961
Also called: N3-Fumaroyl-(S)-2,3-diaminopropanoate; (2E)-4-{[(2S)-2-Amino-2-carboxyethyl]amino}-4-oxobut-2-enoate

[Cross-references]
PubChem: 254741422
